A compound

## Properties
* Formula: C10H10N2O6SR2

## Reactions
* 3'-Phosphoadenylyl sulfate + Protein tyrosine <=> Adenosine 3',5'-bisphosphate + this compound (R02586, EC 2.8.2.20)

Name of this compound: Protein tyrosine-O-sulfate
KEGG compound C03721

## Comment
* Generic compound in reaction hierarchy

## Cross-references
* PubChem: 6486
